Text mining of the figure suggests these Homo sapiens genes: GABPA, NFE2L2, NRF1, NFE2L1, PPARGC1A, TF, CYBB

Caption: A mechanism to explain the mitochondrial dysfunction in Chagas disease. NOX2 is activated in T. cruzi-infected monocytes and macrophages, which can produce ROS. On the other hand, T. cruzi infection can induce an intracellular calcium flux (iCa2+), which in turn causes mitochondrial membrane permeability, respiratory complex malfunction, and electron leakage from the electron transport chain to oxygen, which results in increased mtROS production. Most likely, the iCa2+ is associated with changes in the inositol 1,4,5 trisphosphate (IP3) signaling pathway, which can cause Ca2+ release from the sarcoplasmic reticulum and the nuclear envelope. Both NOX2-produced ROS and mtROS can inhibit the activity of the transcriptional coactivator PGC-1α, a coactivator of NRF1, NRF2, and other transcription factors (TF) involved in mitochondrial biogenesis, OXPHOS, mtDNA replication, and transcription, altering the redox homeostasis of the mitochondria. Additionally, ROS could directly inhibit the activity of NRF1 and NRF2, leading to mitochondrial dysfunction as well. +1 represents the transcription start site of the genes.
Paper: The Oxidative Stress and Chronic Inflammatory Process in Chagas Disease: Role of Exosomes and Contributing Genetic Factors. Edio Maldonado, et al. Oxid Med Cell Longev. 2021;2021:4993452. PMC8718323, F1
Pathway figure: Oxidative Stress and Chronic Inflammatory Process in Chagas Disease: Role of Exosomes and Contributing Genetic Factors
